Ligand: desipramine
Type: synthetic organic, approved drug

Targets:
1. Kir3.2 [Kcnj6] (channel blocker, antagonist; pIC50 4.4; mouse; Data obtained using Kir3.1/3.2 heteromer; PMID 15150531)
2. Kir3.4 [Kcnj5] (channel blocker, antagonist; pIC50 4.3; mouse; PMID 15150531)
3. NET [SLC6A2] (inhibitor, inhibition, non-selective; pKi 8.7; human; PMID 20462211)
4. Plasma membrane monoamine transporter [SLC29A4] (inhibitor, inhibition; pKi 4.5; human; PMID 16099839, 27506881)
5. SERT [SLC6A4] (inhibitor, inhibition, non-selective; pKi 6.8; human; PMID 9400006)
6. SERT [Slc6a4] (inhibitor, inhibition, non-selective; pKi 7.7; rat; PMID 20945906)